Organism: Homo sapiens

Regulation collected from pathway and interaction resources:
1. VAV1 (Proto-oncogene vav) activates [this gene product] [ACSN, Adhesome, HPRD, Lit-BM-17, NCI-PID, Reactome, SPIKE, TCRcuration, Wang; PMID 10592173, 11094073, 16467851, 17050525, 17054426, 9891995, 15010370, 9550384, 16713569, 10077632, 10395673, 10646608, 10679059, 10714681, 10849438, 10898494, 11007481, 11080163, 11278486, 11340169, 11526404, 11698448, 11709089, 11754814, 11804587, 11994416, 12094222, 12165654, 12186560, 12573241, 12616499, 12626562, 12670394, 12740575, 12885870, 12917349, 12941616, 14764585, 15169881, 16887996, 17540168, 19909365, 20189481, 22513334, 22786724, 22952938, 23109003, 24243840, 25355530, 25539813, 26192618, 26552706, 29145629, 7518558, 8189062, 8226994, 8629002, 8630736, 8673706, 8986718, 9099726, 9438848]
2. EGFR (Epidermal growth factor receptor) activates [this gene product] [BEL-Large-Corpus, BioGRID, CA1, Cui2007, DOMINO, HINT, HPRD, HPRD-phos, IntAct, KEGG, KEGG-MEDICUS, Li2012, Lit-BM-17, NetPath, NetworKIN, PhosphoPoint, PhosphoSite, REACH, SIGNOR, SPIKE, SignaLink3, Wang, iPTMnet, phosphoELM; PMID 9207933, 2472219, 16273093, 14568990, 22973453, 7693694, 9020117, 12601080, 15144186, 16497976, 1689310, 17016520, 17389395, 19901323, 20068231, 7682059, 8657103, 8885868, 7993895, 15592455, 16038803, 16126727, 16153436, 17081983, 1708307, 17570479, 7991458, 8578591, 11983899, 12061819, 12803489, 24797263, 9756944, 7805859, 15212693, 15864276, 15951569, 17561374, 9176240, 12648464, 16713569, 23331499]
3. ITK (Tyrosine-protein kinase ITK/TSK) activates [this gene product] [Cui2007, HINT, HPRD, KEGG, PhosphoPoint, PhosphoSite, REACH, RLIMS-P, SIGNOR, SPIKE, Sparser, TCRcuration, Wang, dbPTM, iPTMnet, phosphoELM; PMID 10586033, 12163161, 12029091, 12730118, 12952950, 14568990, 15623534, 15975899, 16126727, 17372230, 21760611, 22847294, 27221712, 30131370, 31196981, 17148460, 19412549, 19427038, 20237289, 22649724, 23933134, 24412752, 25916191, 28644030, 30873169, 34143834, 20519342, 15184383, 11709089, 12941616, 23109003, 23331499, 11564877, 15215251, 15951569, 17389395, 19534553, 19690332, 8657103]
4. ZAP70 (Tyrosine-protein kinase ZAP-70) acts on [this gene product] [ACSN, HPRD, Li2012, NetPath, PhosphoPoint, SPIKE, TCRcuration, Wang, iPTMnet; PMID 7629168, 10562324, 10925299, 11353765, 11438547, 11709089, 11875494, 12415267, 12731048, 12811837, 12941616, 15735648, 16713974, 17371980, 20435894, 20814939, 21059766, 23109003, 23414611, 23508573, 23620508, 23886063, 24378531, 26192618, 7600293, 8478617, 8642247, 9625766, 9738502]
5. FGFR1 (Fibroblast growth factor receptor 1) activates [this gene product] [ACSN, BEL-Large-Corpus, DIP, DOMINO, HINT, HPRD, IntAct, KEGG, Li2012, Lit-BM-17, NCI-PID, PhosphoNetworks, PhosphoPoint, PhosphoSite, SPIKE, Wang, phosphoELM; PMID 17496910, 23063561, 10459043, 15117958, 1656221, 19665973, 20932831, 8321198, 9660748, 12601080, 1689310, 25241761, 15144186, 15592455, 16038803, 16126727, 16153436, 17081983, 1708307, 7682059, 7991458, 8657103, 8885868, 15212693, 8050374, 9052794]
6. PDGFRB (Platelet-derived growth factor receptor beta) activates [this gene product] [BEL-Large-Corpus, BioGRID, CA1, Cui2007, DIP, HINT, HPRD, IntAct, KEGG-MEDICUS, Li2012, Lit-BM-17, PhosphoPoint, PhosphoSite, SIGNOR, SPIKE, SignaLink3, Wang; PMID 8443409, 2472219, 23063561, 7486683, 11896612, 1396585, 15641795, 7678051, 23397142, 12601080, 15144186, 15592455, 16038803, 16126727, 16153436, 1689310, 17081983, 1708307, 7682059, 8657103, 8885868, 15212693, 7535778, 16713569, 23331499]
7. SYK (Tyrosine-protein kinase SYK) activates [this gene product] [Adhesome, CA1, Cui2007, DIP, HINT, HPRD, HPRD-phos, InnateDB, KEGG, Li2012, PhosphoNetworks, PhosphoPoint, PhosphoSite, RLIMS-P, SIGNOR, SPIKE, Wang, dbPTM, iPTMnet, phosphoELM; PMID 10592173, 7744830, 7831290, 8627166, 8657103, 15144186, 16497976, 1689310, 17016520, 17389395, 20068231, 7682059, 8885868, 12601080, 15592455, 16038803, 16126727, 16153436, 1708307, 9697839, 17081983, 19534553, 19690332]
8. SRC (Proto-oncogene tyrosine-protein kinase Src) activates [this gene product] [Adhesome, CA1, Cui2007, HPRD, HPRD-phos, NetPath, NetworKIN, PhosphoPoint, PhosphoSite, REACH, Reactome, SIGNOR, SPIKE, Sparser, Wang, iPTMnet, phosphoELM; PMID 7510703, 7682059, 8388373, 16497976, 1689310, 17016520, 17389395, 20068231, 8657103, 8885868, 12601080, 16038803, 16126727, 16153436, 1708307, 17570479, 18594017, 17531443, 34143834, 16713569]
9. HCK (Tyrosine-protein kinase HCK) activates [this gene product] [CA1, Cui2007, HPRD, HPRD-phos, PhosphoPoint, PhosphoSite, SIGNOR, Wang, iPTMnet, phosphoELM; PMID 7682059, 15144186, 16497976, 1689310, 17016520, 17389395, 18707149, 20068231, 8657103, 8885868, 10586033, 12601080, 15592455, 16038803, 16126727, 16153436, 17081983, 1708307]
10. LYN (Tyrosine-protein kinase Lyn) activates [this gene product] [Adhesome, CA1, Cui2007, HPRD, HPRD-phos, PhosphoPoint, PhosphoSite, REACH, RLIMS-P, SIGNOR, Wang, iPTMnet, phosphoELM; PMID 10586033, 1689310, 7682059, 8395016, 8657103, 8885868, 15144186, 16497976, 17016520, 17389395, 20068231, 12601080, 15592455, 16038803, 16126727, 16153436, 1708307]
11. NTRK2 (BDNF/NT-3 growth factors receptor) activates [this gene product] [HINT, HPRD, KEGG, Lit-BM-17, PhosphoPoint, PhosphoSite, SIGNOR, Wang; PMID 10092678, 12074588, 12419535, 12601080, 15144186, 15592455, 16038803, 16126727, 16153436, 1689310, 17081983, 1708307, 7682059, 8657103, 8885868, 20445044]
12. PDGFRA (Platelet-derived growth factor receptor alpha) activates [this gene product] [Cui2007, HINT, HPRD, KEGG, KEGG-MEDICUS, Lit-BM-17, NCI-PID, PhosphoPoint, PhosphoSite, SIGNOR, SignaLink3, Wang; PMID 7535778, 7682895, 12601080, 15144186, 15592455, 16038803, 16126727, 16153436, 1689310, 17081983, 1708307, 7682059, 8657103, 8885868, 25241761, 23331499]
13. FGFR2 (Fibroblast growth factor receptor 2) activates [this gene product] [Cui2007, DIP, HINT, HPRD, IntAct, PhosphoPoint, PhosphoSite, Wang; PMID 24440983, 15629145, 7999363, 12601080, 15144186, 15592455, 16038803, 16126727, 16153436, 1689310, 17081983, 1708307, 7682059, 8657103, 8885868]
14. LAT (Linker for activation of T-cells family member 1) activates [this gene product] [BioGRID, Cui2007, HINT, HPRD, IntAct, KEGG, LMPID, Li2012, Lit-BM-17, NetPath, SIGNOR, SPIKE, TCRcuration, Wang; PMID 9729044, 10811803, 11368773, 15696170, 16467851, 16938345, 24642916, 27221712, 9489702, 16713569, 11709089, 12941616, 15219999, 15286727, 23109003]
15. RET (Proto-oncogene tyrosine-protein kinase receptor Ret) acts on [this gene product] [BioGRID, HPRD, HPRD-phos, Li2012, Lit-BM-17, PhosphoPoint, PhosphoSite, Wang, iPTMnet, phosphoELM; PMID 8628282, 16497976, 1689310, 17016520, 17389395, 20068231, 7682059, 8657103, 8885868, 16153436, 12601080, 16038803, 16126727, 1708307, 25241761]
16. FGFR3 (Fibroblast growth factor receptor 3) activates [this gene product] [ACSN, KEGG, PhosphoPoint, PhosphoSite, REACH, Wang; PMID 17496910, 12601080, 15144186, 15592455, 16038803, 16126727, 16153436, 1689310, 17081983, 1708307, 7682059, 8657103, 8885868, 29030113]
17. FGFR4 (Fibroblast growth factor receptor 4) activates [this gene product] [ACSN, HPRD, PhosphoPoint, PhosphoSite, Wang; PMID 17496910, 7518429, 12601080, 15144186, 15592455, 16038803, 16126727, 16153436, 1689310, 17081983, 1708307, 7682059, 8657103, 8885868]
18. CBL (E3 ubiquitin-protein ligase CBL) inhibits [this gene product] [Adhesome, BioGRID, Cui2007, HINT, HPRD, Lit-BM-17, NetPath, SPIKE, TCRcuration, Wang; PMID 12061819, 12941616, 17372230, 7517397, 9712732, 16467851, 9234717, 12803489, 16503409, 25241761, 16713569, 11709089, 23109003]
19. NTRK1 (High affinity nerve growth factor receptor) activates [this gene product] [BioGRID, CA1, Cui2007, HINT, HPRD, IntAct, KEGG, Li2012, Lit-BM-17, PhosphoPoint, SIGNOR, SignaLink3, Wang; PMID 1400471, 1715690, 8552402, 10092678, 10708759, 8384556, 9856458, 25921289, 18988627, 21071413, 23331499]
20. LCP2 (Lymphocyte cytosolic protein 2) activates [this gene product] [HINT, HPRD, KEGG, Lit-BM-17, NetPath, SPIKE, TCRcuration, Wang; PMID 11390650, 15929943, 16467851, 21725281, 7706237, 9341187, 11709089, 12941616, 23109003, 23331499]
21. KIT (Mast/stem cell growth factor receptor Kit) acts on [this gene product] [CancerCellMap, HINT, HPRD, IntAct, Lit-BM-17, NetPath, PhosphoPoint, SPIKE, Wang; PMID 11071635, 7536744, 7537096, 24728074, 25241761, 17554063, 7520444, 16129412, 16713569]
22. GRB2 (Growth factor receptor-bound protein 2) activates [this gene product] [Adhesome, Cui2007, HINT, HPRD, Li2012, NetPath, SPIKE, Wang; PMID 10940929, 15953601, 7629168, 9020117, 9281317, 16038803, 21706016, 16713569]
23. TYRO3 (Tyrosine-protein kinase receptor TYRO3) acts on [this gene product] [PhosphoPoint, PhosphoSite; PMID 12601080, 15144186, 15592455, 16038803, 1689310, 1708307, 7682059, 8657103]
24. ABL1 (Tyrosine-protein kinase ABL1) inhibits [this gene product] [Adhesome, DOMINO, HINT, HPRD, InnateDB, Lit-BM-17, NCI-PID, PhosphoPoint, PhosphoSite, SIGNOR, SPIKE, Wang, iPTMnet; PMID 10708759, 1383690, 17474147, 12652307, 16525023, 8657103, 20841568]
25. FLT1 (Vascular endothelial growth factor receptor 1) activates [this gene product] [HPRD, Li2012, Lit-BM-17, PhosphoPoint, SIGNOR, SignaLink3, Wang; PMID 11312102, 9299537, 9398617, 9600074, 23397142, 18988627, 23331499]
26. ALK (ALK tyrosine kinase receptor) activates [this gene product] [HPRD, KEGG, PhosphoPoint, SIGNOR, SPIKE, SignaLink3; PMID 9174053, 14968112, 17145710, 11888936, 23331499]
27. EGF (Pro-epidermal growth factor) activates [this gene product] [BEL-Large-Corpus, REACH, Sparser, Wang; PMID 12123716, 16038803, 16525023, 17081983, 23613900]
28. ERBB2 (Receptor tyrosine-protein kinase erbB-2) activates [this gene product] [BioGRID, Cui2007, DOMINO, HINT, HPRD, KEGG, Lit-BM-17, PhosphoPoint, SIGNOR, SPIKE, SignaLink3, Wang; PMID 1676673, 1683701, 16273093, 22973453, 23331499]
29. GAB1 (GRB2-associated-binding protein 1) activates [this gene product] [Adhesome, HINT, HPRD, Lit-BM-17, NetPath, SPIKE, SignaLink3, Wang; PMID 10871282, 11507676, 8596638, 24728074, 23331499]
30. KDR (Vascular endothelial growth factor receptor 2) activates [this gene product] [BEL-Large-Corpus, Cui2007, HINT, HPRD, KEGG, MPPI, PhosphoPoint, SIGNOR, Wang; PMID 10672011, 12598525, 9398617, 15212693, 16835467]
31. NTRK3 (NT-3 growth factor receptor) activates [this gene product] [HPRD, KEGG, PhosphoPoint, SIGNOR, SignaLink3, Wang; PMID 7657612, 10235685, 10092678, 23331499, 8344249]
32. BTK (Tyrosine-protein kinase BTK) activates [this gene product] [Cui2007, HPRD, KEGG, NCI-PID, PhosphoPoint, SIGNOR, SPIKE, Wang; PMID 15184383, 15010370, 9550384, 31431692]
33. FYN (Tyrosine-protein kinase Fyn) activates [this gene product] [Adhesome, CA1, Cui2007, HPRD, PhosphoPoint, SPIKE, Wang; PMID 10586033, 7682059, 8395016, 16713569]
34. PRKCA (Protein kinase C alpha type) activates (majority of sources) or inhibits [this gene product] [Adhesome, HPRD, KEGG, PhosphoSite, SIGNOR, Wang, iPTMnet, phosphoELM; PMID 10592173, 1370476, 2820980, 8885868]
35. PRKD1 (Serine/threonine-protein kinase D1) activates (majority of sources) or inhibits [this gene product] [HPRD, HPRD-phos, NetPath, PhosphoPoint, PhosphoSite, SIGNOR, SPIKE, Wang, iPTMnet, phosphoELM; PMID 19651622, 20068231, 8885868, 1370476]
36. PTK2 (Focal adhesion kinase 1) activates [this gene product] [Adhesome, BioGRID, Cui2007, HPRD, Li2012, Lit-BM-17, PhosphoPoint, Sparser, Wang; PMID 10430888, 8660853, 23397142, 26278977]
37. EEF1A1 (Elongation factor 1-alpha 1) activates [this gene product] [HPRD, Lit-BM-17, SPIKE, SignaLink3; PMID 11886851, 16713569, 23331499]
38. GIT1 (ARF GTPase-activating protein GIT1) activates [this gene product] [Adhesome, HPRD, NetPath, SIGNOR, SPIKE, SignaLink3, Wang; PMID 14523024, 16598076, 23331499]
39. GRAP (GRB2-related adapter protein) activates [this gene product] [HPRD, NetPath, SignaLink3; PMID 8995379, 23331499, 9281317]
40. INSR (Insulin receptor) acts on [this gene product] [Adhesome, HINT, HPRD, IntAct, Lit-BM-17, PhosphoPoint; PMID 11796522, 14568990, 9593725]
41. LAT2 (Linker for activation of T-cells family member 2) activates [this gene product] [HPRD, SPIKE, Wang; PMID 12514734, 14722116, 16713569]
42. LCK (Tyrosine-protein kinase Lck) activates [this gene product] [CA1, Cui2007, HPRD, NetworKIN, PhosphoPoint, Wang; PMID 7682059, 1500851, 17570479]
43. PTPN1 (Tyrosine-protein phosphatase non-receptor type 1) acts on [this gene product] [Adhesome, DEPOD; PMID 17128263, 18515860, 21123182]
44. AKT1 (RAC-alpha serine/threonine-protein kinase) acts on [this gene product] [Adhesome, DOMINO, HPRD, IntAct, PhosphoSite, iPTMnet, phosphoELM; PMID 16525023, 1370476]
45. EPOR (Erythropoietin receptor) activates [this gene product] [Cui2007, HPRD, Wang; PMID 15329338, 15953601]
46. ERBB3 (Receptor tyrosine-protein kinase erbB-3) activates [this gene product] [DOMINO, HINT, PhosphoPoint, SPIKE, Wang; PMID 16273093, 22973453]
47. GHR (Growth hormone receptor) activates [this gene product] [DOMINO, HINT, InnateDB, Lit-BM-17, SPIKE, Wang; PMID 17474147, 9632636]
48. JAK2 (Tyrosine-protein kinase JAK2) activates [this gene product] [DOMINO, InnateDB, KEGG, Lit-BM-17, SPIKE, Wang; PMID 17474147, 14978237]
49. LTK (Leukocyte tyrosine kinase receptor) activates [this gene product] [SignaLink3; PMID 23331499, 8084603]
50. MET (Hepatocyte growth factor receptor) activates [this gene product] [HPRD, KEGG, Li2012, PhosphoPoint, Wang; PMID 7513258, 8662733]
51. PRKACA (cAMP-dependent protein kinase catalytic subunit alpha) inhibits [this gene product] [Adhesome, CA1, Cui2007, HPRD, KEGG, PhosphoSite, SIGNOR, Wang, iPTMnet, phosphoELM; PMID 2479646, 1370476]
52. PRKN (E3 ubiquitin-protein ligase parkin) inhibits (majority of sources) or activates [this gene product] [BioGRID, KEGG, SIGNOR; PMID 18671761, 19663908]
53. RASA1 (Ras GTPase-activating protein 1) inhibits [this gene product] [Adhesome, Wang; PMID 9020117, 9743338]
54. RHOA (Transforming protein RhoA) activates [this gene product] [Adhesome, HPRD, SignaLink3, Wang; PMID 12071848, 23331499]
55. TEC (Tyrosine-protein kinase Tec) activates [this gene product] [HPRD, PhosphoPoint, Sparser, Wang; PMID 10823839, 24317039]
56. VAV3 (Guanine nucleotide exchange factor VAV3) activates [this gene product] [Adhesome, HPRD, NetPath, SPIKE, Wang; PMID 10592173, 11094073]
57. AGTR1 (Type-1 angiotensin II receptor) activates [this gene product] [HPRD, Wang; PMID 9516477]
58. AXL (Tyrosine-protein kinase receptor UFO) activates [this gene product] [HPRD, InnateDB, KEGG, Li2012, Lit-BM-17, MPPI, PhosphoPoint; PMID 9178760]
59. BCR (Breakpoint cluster region protein) activates [this gene product] [HPRD, PhosphoPoint, Wang; PMID 1383690]
60. BLNK (B-cell linker protein) activates [this gene product] [Cui2007, HPRD, Li2012, NetPath, SPIKE, Wang; PMID 9697839]
61. DAG1 (Dystroglycan 1) activates [this gene product] [Adhesome, Cui2007, Wang; PMID 10579907]
62. DDR1 (Epithelial discoidin domain-containing receptor 1) acts on [this gene product] [HPRD, PhosphoPoint; PMID 10783152]
63. EPHA2 (Ephrin type-A receptor 2) activates [this gene product] [Cui2007, SIGNOR, Wang; PMID 32753469]
64. EPO (Erythropoietin) activates [this gene product] [SPIKE, Wang; PMID 17474147]
65. FGF2 (Fibroblast growth factor 2) activates [this gene product] [REACH, Sparser, Wang; PMID 23322705]
66. GNB3 (Guanine nucleotide-binding protein G(I)/G(S)/G(T) subunit beta-3) activates [this gene product] [SIGNOR; PMID 23074268]
67. GNG2 (Guanine nucleotide-binding protein G(I)/G(S)/G(O) subunit gamma-2) activates [this gene product] [SIGNOR, Wang; PMID 23074268]
68. GNG3 (Guanine nucleotide-binding protein G(I)/G(S)/G(O) subunit gamma-3) activates [this gene product] [SIGNOR; PMID 23074268]
69. GNGT1 (Guanine nucleotide-binding protein G(T) subunit gamma-T1) activates [this gene product] [Cui2007, SIGNOR, Wang; PMID 23074268]
70. GRIN2A (Glutamate receptor ionotropic, NMDA 2A) activates [this gene product] [CA1, Cui2007, HPRD, Wang; PMID 9231720]
71. KAT2A (Histone acetyltransferase KAT2A) inhibits [this gene product] [SIGNOR; PMID 24870244]
72. MST1R (Macrophage-stimulating protein receptor) acts on [this gene product] [HPRD, PhosphoPoint, Wang; PMID 8918464]
73. PAK1 (Serine/threonine-protein kinase PAK 1) acts on [this gene product] [Adhesome, HPRD, PhosphoPoint, Wang; PMID 12085993]
74. PKN2 (Serine/threonine-protein kinase N2) acts on [this gene product] [HPRD, PhosphoPoint; PMID 8910519]
75. PTPRF (Receptor-type tyrosine-protein phosphatase F) inhibits [this gene product] [SIGNOR; PMID 11121408]
76. PTPRJ (Receptor-type tyrosine-protein phosphatase eta) inhibits [this gene product] [DEPOD, HPRD, SIGNOR, SPIKE, Wang; PMID 11259588]
77. SIRT1 (NAD-dependent protein deacetylase sirtuin-1) activates [this gene product] [SIGNOR; PMID 24870244]
78. STOML2 (Stomatin-like protein 2, mitochondrial) activates [this gene product] [SIGNOR; PMID 18641330]
79. TNK1 (Non-receptor tyrosine-protein kinase TNK1) activates [this gene product] [HPRD, PhosphoPoint, SIGNOR; PMID 10873601]
80. TRPM7 (Transient receptor potential cation channel subfamily M member 7) acts on [this gene product] [Adhesome, HPRD, PhosphoPoint; PMID 11941371]
81. VAV2 (Guanine nucleotide exchange factor VAV2) activates [this gene product] [Adhesome; PMID 10592173]
82. Signalling regulators without a cited paper, each activates [this gene product]: ACVRL1, FLG, IGHV4-38-2, IGHV4-39, IL6R, SLC7A5 [KEGG]; AGT, AGTR2, BDNF, CCL4, CCR5, CD79A, CD79B, CHRM1, CHRNA1, CXCL12, CXCR4, EDN1, EDNRA, EDNRB, EFNA3, EFNA5, ERBB4, FCER1A, FCER1G, FGF1, FGF10, FGF11, FGF12, FGF13, FGF14, FGF16, FGF17, FGF18, FGF19, FGF20, FGF21, FGF22, FGF23, FGF3, FGF4, FGF5, FGF6, FGF7, FGF8, FGF9, FLT4, FRS2, GH1, GNA11, GNA14, GNA15, GNAI1, GNAI2, GNAI3, GNAO1, GNAZ, GNB1, HGF, IL4, LPAR3, MPL, MS4A2, NGF, NTF3, NTF4, P2RY2, PDGFA, PDGFC, PGF, PIK3CB, PIK3CD, PIK3CG, PIK3R1, PIK3R2, PIK3R3, PIK3R5, PRKCD, PRKCE, S1PR1, S1PR4, SDC2, THPO, VEGFA, YES1 [Wang]; EPHA4 [Wang, iPTMnet]; GNAQ [Cui2007, KEGG-MEDICUS, Wang]; GRAP2+LAT+LCP2+VAV1, GRAP2+LAT+LCP2+VAV2, GRAP2+LAT+LCP2+VAV3 [KEGG-MEDICUS]; HCST [Cui2007, KEGG, Wang]; ICAM1, IGF1R, PRKCQ [KEGG, Wang]; NGFR, PIK3CA [Cui2007, Wang]
83. Signalling regulators without a cited paper, each acts on [this gene product]: PRKX, PRKY [HPRD, PhosphoSite, phosphoELM]
84. AR (Androgen receptor) regulates transcription of [this gene product] [HTRIdb; PMID 20610535]
85. FOXP3 (Forkhead box protein P3) regulates transcription of [this gene product] [HTRIdb; PMID 20554955]
86. GATA1 (Erythroid transcription factor) induces transcription of [this gene product] [ExTRI, NTNU.Curated; PMID 22390417]
87. GATA2 (Endothelial transcription factor GATA-2) induces transcription of [this gene product] [ExTRI, NTNU.Curated, PAZAR, DoRothEA confidence D; PMID 22390417]
88. TAL1 (T-cell acute lymphocytic leukemia protein 1) induces transcription of [this gene product] [ARACNe-GTEx, HTRI, HTRIdb, DoRothEA confidence D; PMID 20028976]
89. Transcription factors without a cited paper, each regulates transcription of [this gene product]: E2F4 [PAZAR, RegNetwork, TRED, DoRothEA confidence A]
90. hsa-miR-200b* targets the mRNA of [this gene product] [ncRDeathDB; PMID 20514023]
91. hsa-miR-200b-3p targets the mRNA of [this gene product] [ncRDeathDB; PMID 20514023]
92. hsa-miR-200c targets the mRNA of [this gene product] [ncRDeathDB; PMID 20514023]
93. hsa-miR-200c-5p targets the mRNA of [this gene product] [ncRDeathDB; PMID 20514023]
94. hsa-miR-429 targets the mRNA of [this gene product] [ncRDeathDB; PMID 20514023]
95. Phosphorylation at Tyr472 by EGFR [BEL-Large-Corpus, HPRD, KEA, Li2012, PhosphoSite, SIGNOR, phosphoELM; PMID 12601080, 1689310, 19901323, 1708307, 7991458, 15212693, 15864276]; FGFR1 [BEL-Large-Corpus, KEA, Li2012; PMID 12601080, 1689310, 7991458, 15212693]
96. Phosphorylation at Tyr771 by EGFR [BEL-Large-Corpus, HPRD, KEA, Li2012, PhosphoSite, REACH, SIGNOR, phosphoELM; PMID 15144186, 16497976, 1689310, 17016520, 17389395, 20068231, 7682059, 8657103, 12601080, 15592455, 16038803, 1708307, 17570479, 15212693, 15864276, 17561374]; SYK [HPRD, KEA, Li2012, PhosphoNetworks, PhosphoSite, RLIMS-P, SIGNOR, dbPTM, phosphoELM; PMID 15144186, 16497976, 1689310, 17016520, 17389395, 20068231, 7682059, 8657103, 12601080, 15592455, 16038803, 1708307, 17081983, 19534553, 19690332]; HCK [HPRD, KEA, PhosphoSite, SIGNOR, phosphoELM; PMID 15144186, 16497976, 1689310, 17016520, 17389395, 20068231, 7682059, 8657103, 12601080, 15592455, 16038803, 1708307]; LYN [HPRD, KEA, PhosphoSite, REACH, RLIMS-P, SIGNOR, phosphoELM; PMID 15144186, 16497976, 1689310, 17016520, 17389395, 20068231, 7682059, 8657103, 12601080, 15592455, 16038803, 1708307]; FGFR1 [KEA, Li2012, NCI-PID; PMID 12601080, 15144186, 15592455, 16038803, 1689310, 1708307, 7682059, 8657103, 8050374, 9052794]; PDGFRB [KEA, Li2012; PMID 12601080, 15144186, 15592455, 16038803, 1689310, 1708307, 7682059, 8657103]; FGFR3 [KEA; PMID 12601080, 15144186, 15592455, 16038803, 1689310, 1708307, 7682059, 8657103]; PDGFRA [KEA; PMID 12601080, 15144186, 15592455, 16038803, 1689310, 1708307, 7682059, 8657103]; FGFR2 [KEA; PMID 12601080, 15144186, 15592455, 16038803, 1689310, 1708307, 7682059, 8657103]; FGFR4 [KEA; PMID 12601080, 15144186, 15592455, 16038803, 1689310, 1708307, 7682059, 8657103]; NTRK2 [KEA; PMID 12601080, 15144186, 15592455, 16038803, 1689310, 1708307, 7682059, 8657103]; TYRO3 [KEA; PMID 12601080, 15144186, 15592455, 16038803, 1689310, 1708307, 7682059, 8657103]; ABL1 [NCI-PID, PhosphoSite, SIGNOR; PMID 12652307]
97. Phosphorylation at Tyr783 by ITK [HPRD, PhosphoSite, REACH, RLIMS-P, Sparser, dbPTM, phosphoELM; PMID 17148460, 19412549, 19427038, 20237289, 22649724, 23933134, 24412752, 25916191, 28644030, 30873169, 34143834, 11564877, 15215251, 15951569, 17389395, 19534553, 19690332, 8657103]; EGFR [HPRD, KEA, PhosphoSite, REACH, SIGNOR, phosphoELM; PMID 16497976, 1689310, 17016520, 17389395, 20068231, 7682059, 8657103, 8885868, 12601080, 16038803, 16126727, 16153436, 1708307, 17561374, 9176240]; SRC [HPRD, KEA, PhosphoSite, REACH, Reactome, SIGNOR, Sparser, phosphoELM; PMID 16497976, 1689310, 17016520, 17389395, 20068231, 7682059, 8657103, 8885868, 12601080, 16038803, 16126727, 16153436, 1708307, 17531443, 34143834]; SYK [HPRD, KEA, PhosphoSite, SIGNOR, phosphoELM; PMID 16497976, 1689310, 17016520, 17389395, 20068231, 7682059, 8657103, 8885868, 12601080, 16038803, 16126727, 16153436, 1708307]; HCK [HPRD, KEA, PhosphoSite, SIGNOR, phosphoELM; PMID 16497976, 1689310, 17016520, 17389395, 20068231, 7682059, 8657103, 8885868, 12601080, 16038803, 16126727, 16153436, 1708307]; LYN [HPRD, KEA, PhosphoSite, SIGNOR, phosphoELM; PMID 16497976, 1689310, 17016520, 17389395, 20068231, 7682059, 8657103, 8885868, 12601080, 16038803, 16126727, 16153436, 1708307]; RET [HPRD, KEA, PhosphoSite, phosphoELM; PMID 16497976, 1689310, 17016520, 17389395, 20068231, 7682059, 8657103, 8885868, 12601080, 16038803, 16126727, 16153436, 1708307]; FGFR1 [KEA, NCI-PID, PhosphoNetworks; PMID 12601080, 16038803, 16126727, 16153436, 1689310, 1708307, 7682059, 8657103, 8885868, 8050374, 9052794]; FGFR3 [KEA, REACH; PMID 12601080, 16038803, 16126727, 16153436, 1689310, 1708307, 7682059, 8657103, 8885868, 29030113]; PDGFRA [KEA, NCI-PID; PMID 12601080, 16038803, 16126727, 16153436, 1689310, 1708307, 7682059, 8657103, 8885868, 7535778]; PDGFRB [KEA, PhosphoSite; PMID 12601080, 16038803, 16126727, 16153436, 1689310, 1708307, 7682059, 8657103, 8885868]; FGFR2 [KEA; PMID 12601080, 16038803, 16126727, 16153436, 1689310, 1708307, 7682059, 8657103, 8885868]; FGFR4 [KEA; PMID 12601080, 16038803, 16126727, 16153436, 1689310, 1708307, 7682059, 8657103, 8885868]; NTRK2 [KEA; PMID 12601080, 16038803, 16126727, 16153436, 1689310, 1708307, 7682059, 8657103, 8885868]
98. Phosphorylation at Tyr1003 by ABL1 [NCI-PID, PhosphoSite, SIGNOR; PMID 12652307]
99. Phosphorylation at Ser1248 by PRKD1 [HPRD, KEA, SIGNOR; PMID 19651622, 20068231, 8885868, 1370476]; PRKCA [KEA, PhosphoSite, SIGNOR, phosphoELM; PMID 1370476, 8885868]; PRKACA [PhosphoSite, SIGNOR; PMID 1370476]; AKT1 [PhosphoSite]
100. Phosphorylation at Ser1249 by PRKCA [HPRD, KEA, PhosphoSite, phosphoELM; PMID 1370476, 8885868]; PRKD1 [HPRD, KEA, PhosphoSite, phosphoELM; PMID 1370476, 8885868]; PRKACA [HPRD, PhosphoSite, phosphoELM]; AKT1 [HPRD, PhosphoSite, phosphoELM]; PRKX [HPRD, PhosphoSite, phosphoELM]; PRKY [HPRD, PhosphoSite, phosphoELM]
101. Phosphorylation at Tyr1253 by HCK [HPRD, KEA, SIGNOR; PMID 15144186, 17016520, 17389395, 18707149, 20068231, 7682059, 8885868, 12601080, 1689310, 17081983, 1708307]; FGFR1 [BEL-Large-Corpus, KEA, NCI-PID; PMID 12601080, 15144186, 1689310, 17081983, 1708307, 7682059, 8885868, 15212693, 8050374, 9052794]; EGFR [BEL-Large-Corpus, KEA, REACH, SIGNOR, phosphoELM; PMID 12601080, 15144186, 1689310, 17081983, 1708307, 7682059, 8885868, 15212693, 17561374]; PDGFRB [BEL-Large-Corpus, KEA; PMID 12601080, 15144186, 1689310, 17081983, 1708307, 7682059, 8885868, 15212693]; PDGFRA [KEA, NCI-PID; PMID 12601080, 15144186, 1689310, 17081983, 1708307, 7682059, 8885868, 7535778]; FGFR3 [KEA; PMID 12601080, 15144186, 1689310, 17081983, 1708307, 7682059, 8885868]; FGFR2 [KEA; PMID 12601080, 15144186, 1689310, 17081983, 1708307, 7682059, 8885868]; FGFR4 [KEA; PMID 12601080, 15144186, 1689310, 17081983, 1708307, 7682059, 8885868]; NTRK2 [KEA; PMID 12601080, 15144186, 1689310, 17081983, 1708307, 7682059, 8885868]
102. Phosphorylation at Tyr1254 by EGFR [HPRD, KEA, PhosphoSite, phosphoELM; PMID 12601080, 15144186, 1689310, 17081983, 1708307, 7682059, 8578591, 8885868]; HCK [HPRD, KEA, PhosphoSite, phosphoELM; PMID 12601080, 15144186, 1689310, 17081983, 1708307, 7682059, 8885868]; FGFR1 [KEA, PhosphoNetworks; PMID 12601080, 15144186, 1689310, 17081983, 1708307, 7682059, 8885868]; PDGFRB [KEA; PMID 12601080, 15144186, 1689310, 17081983, 1708307, 7682059, 8885868]; FGFR3 [KEA; PMID 12601080, 15144186, 1689310, 17081983, 1708307, 7682059, 8885868]; PDGFRA [KEA; PMID 12601080, 15144186, 1689310, 17081983, 1708307, 7682059, 8885868]; FGFR2 [KEA; PMID 12601080, 15144186, 1689310, 17081983, 1708307, 7682059, 8885868]; FGFR4 [KEA; PMID 12601080, 15144186, 1689310, 17081983, 1708307, 7682059, 8885868]; NTRK2 [KEA; PMID 12601080, 15144186, 1689310, 17081983, 1708307, 7682059, 8885868]
103. Binding partners, no direction known: ABL2 [DOMINO, InnateDB, IntAct, Lit-BM-17, SPIKE; PMID 17474147]; ACTB [Adhesome, MPPI; PMID 9270879, 12226755]; ADNP [DOMINO, InnateDB, SPIKE; PMID 17474147]; AFF2 [DOMINO, InnateDB, SPIKE; PMID 17474147]; AGA [Cui2007, Wang]; AGAP2 [Adhesome, HPRD; PMID 11823862]; AIRE [DOMINO, InnateDB, SPIKE; PMID 17474147]; ARHGAP32 [Adhesome, Wang; PMID 12454018]; ARHGEF11 [DOMINO, InnateDB, SPIKE; PMID 17474147]; ASAP1 [DOMINO, InnateDB, IntAct, Lit-BM-17, SPIKE; PMID 17474147]; ASAP2 [Adhesome, DOMINO, InnateDB, IntAct, Lit-BM-17, SPIKE; PMID 17474147]; BAG3 [HINT, HPRD; PMID 10980614, 21233200]; BICRA [DOMINO, SPIKE; PMID 17474147]; CAST [DOMINO, InnateDB, SPIKE; PMID 17474147]; CD22 [HPRD, InnateDB, NetPath, SPIKE, Wang; PMID 8627166, 17145710]; CHAF1A [DOMINO, InnateDB, SPIKE; PMID 17474147]; CKAP5 [DOMINO, InnateDB, SPIKE; PMID 17474147]; CSMD2 [DOMINO, InnateDB, SPIKE; PMID 17474147]; DAPP1 [HPRD, NetPath, SPIKE, Wang; PMID 10770799]; DLGAP1 [DOMINO, InnateDB, SPIKE; PMID 17474147]; DLGAP3 [DOMINO, InnateDB, SPIKE; PMID 17474147]; DLX4 [DOMINO, InnateDB, SPIKE; PMID 17474147]; DNM1 [HPRD, NetPath, SPIKE, Wang; PMID 15252117]; DNM2 [Adhesome, Wang; PMID 11018064, 8013457]; DOK1 [CancerCellMap, HPRD, NetPath, SPIKE, Wang; PMID 11071635]; DTNBP1 [DOMINO, InnateDB, SPIKE; PMID 17474147]; DUSP15 [DOMINO, InnateDB, Lit-BM-17, SPIKE; PMID 17474147]; EFS [DOMINO, InnateDB, SPIKE; PMID 17474147]; EPX [DOMINO, InnateDB, SPIKE; PMID 17474147]; EXTL3 [DOMINO, InnateDB, SPIKE; PMID 17474147]
104. Binding partners, no direction known: F2RL2 [DOMINO, InnateDB, SPIKE; PMID 17474147]; FANCA [DOMINO, InnateDB, SPIKE; PMID 17474147]; FCGR2B [DOMINO, InnateDB, Lit-BM-17, SPIKE; PMID 17474147]; FCGR2C [DOMINO, SPIKE; PMID 17474147]; FLNA [Adhesome, DOMINO, InnateDB, SPIKE; PMID 17474147]; FLNB [DOMINO, InnateDB, SPIKE; PMID 17474147]; FLNC [DOMINO, InnateDB, SPIKE; PMID 17474147]; ID4 [DOMINO, InnateDB, SPIKE; PMID 17474147]; IL3RA [DOMINO, InnateDB, SPIKE; PMID 17474147]; INPP5D [Adhesome, HPRD; PMID 15953601]; ISG20L2 [DOMINO, SPIKE; PMID 17474147]; ITPR1 [KEGG, Wang]; KHDRBS1 [CancerCellMap, Cui2007, HINT, HPRD, IntAct, SPIKE, Wang; PMID 14647465, 10467411, 7537265, 9045636, 7799925, 9743338, 31413325, 16713569]; LIG3 [DOMINO, InnateDB, SPIKE; PMID 17474147]; MAP4 [DOMINO, InnateDB, SPIKE; PMID 17474147]; MAP4K1 [DOMINO, InnateDB, IntAct, Lit-BM-17, SPIKE; PMID 17474147]; MEPE [DOMINO, InnateDB, SPIKE; PMID 17474147]; NCK1 [HPRD, Wang; PMID 9314836]; NELFB [DOMINO, InnateDB, SPIKE; PMID 17474147]; PALM2AKAP2 [DOMINO, InnateDB; PMID 17474147]; PDIA2 [DOMINO, InnateDB, SPIKE; PMID 17474147]; PECAM1 [HPRD, Lit-BM-17; PMID 10350061]; PHACTR2 [DOMINO, InnateDB, SPIKE; PMID 17474147]; PITPNA [HPRD, NetPath, SPIKE, Wang; PMID 7761838]; [this gene product] [HINT, NetPath; PMID 23063561, 10940929, 11071635, 15252117, 17554063, 18594017, 19264842, 7629168, 7761838]; PLD1 [Adhesome, DOMINO; PMID 19323535]; PLD2 [HPRD, NetPath, SPIKE, Wang; PMID 12646582]; PPFIA4 [DOMINO, InnateDB, SPIKE; PMID 17474147]; PTPN11 [Adhesome, HPRD; PMID 15563458, 9020117]; RAC1 [Adhesome, DOMINO, IntAct, NetPath; PMID 19264842]
105. Binding partners, no direction known: RACK1 [Adhesome, HPRD, Wang; PMID 10490850, 8290562]; RAG1 [DOMINO, InnateDB, SPIKE; PMID 17474147]; RASGRP1 [KEGG, Wang]; RGS7 [DOMINO, InnateDB, SPIKE; PMID 17474147]; RHOU [Adhesome, HPRD, SPIKE; PMID 15556869]; RIN3 [DOMINO, InnateDB, IntAct, Lit-BM-17, SPIKE; PMID 17474147]; RPL13 [DOMINO, InnateDB, SPIKE; PMID 17474147]; RRAS [DOMINO, InnateDB, SPIKE; PMID 17474147]; RYR1 [DOMINO, InnateDB, SPIKE; PMID 17474147]; SEC24B [DOMINO, InnateDB, SPIKE; PMID 17474147]; SELE [HPRD, InnateDB; PMID 12960351]; SERPINC1 [DOMINO, InnateDB, SPIKE; PMID 17474147]; SH2D2A [HPRD, KEGG, Wang; PMID 10692392]; SH3BP2 [HINT, HPRD, KEGG, Lit-BM-17, NetPath, SPIKE, Wang; PMID 11390470, 15345594, 9846481]; SHANK2 [DOMINO, InnateDB, IntAct, Lit-BM-17, SPIKE; PMID 17474147]; SHANK3 [DOMINO, Lit-BM-17, SPIKE; PMID 17474147]; SHC1 [Adhesome, HPRD, NetPath, SPIKE, Wang; PMID 10623845, 10652211, 8155326, 8662733]; SLC23A1 [DOMINO, InnateDB, SPIKE; PMID 17474147]; SNX17 [DOMINO, InnateDB, Lit-BM-17, SPIKE; PMID 17474147]; SNX7 [DOMINO, InnateDB, SPIKE; PMID 17474147]; SOS2 [DOMINO, HINT, HPRD, InnateDB, IntAct, Lit-BM-17, NetPath, SPIKE, Wang; PMID 17474147, 10940929]; SPEN [DOMINO, InnateDB, SPIKE; PMID 17474147]; SUV39H2 [DOMINO, InnateDB, SPIKE; PMID 17474147]; SYN1 [CA1, Cui2007, HPRD, Wang; PMID 10899172]; TDRD1 [DOMINO, InnateDB, SPIKE; PMID 17474147]; TGOLN2 [DOMINO, InnateDB, SPIKE; PMID 17474147]; TRAIP [DOMINO, InnateDB, SPIKE; PMID 17474147]; TRPC3 [HPRD, SPIKE; PMID 15744307, 15766521]; VIL1 [HINT, HPRD, IntAct; PMID 16921170, 17229814, 12937273]; WAS [HINT, HPRD, SPIKE; PMID 8805332, 8824280, 8892607, 16713569]
106. Binding partners, no direction known: ZP2 [DOMINO, InnateDB, SPIKE; PMID 17474147]

Intercellular roles and location: intracellular, receptor
SIGNOR pathways: B-cell activation; Mitochondrial dynamics in T cell exhaustion; T cell activation; VEGF Signaling
NetPath pathways: B cell receptor (BCR); Brain-derived neurotrophic factor (BDNF); Corticotropin-releasing hormone (CRH); Epidermal growth factor receptor (EGFR); Fibroblast growth factor-1 (FGF1); Gastrin; Interleukin-1 (IL-1); Interleukin-4 (IL-4); Interleukin-6 (IL-6); Kit Receptor; Leptin; Receptor activator of nuclear factor kappa-B ligand (RANKL); T Cell Receptor (TCR)
SignaLink pathways: JAK/STAT; Receptor tyrosine kinase; T-cell receptor

Target: PLCG1
Identifier: P19174
Protein name: 1-phosphatidylinositol 4,5-bisphosphate phosphodiesterase gamma-1